Caption: (a) 2-Oxoadipate production pathway starting from lysine and involving the unspecific contributor AATAi (see Tableand Supporting Additional file: Text S1 Table S2). Dashed lines indicate the threshold used for the GIMME computations. (b) 2-Oxoadipate production pathway starting from tryptophan and involving the unspecific contributor 2OXOADPTm (see Table and Supporting Additional file : Text S1 Table S2) among other more specific contributions. Dashed lines indicate the threshold used for the GIMME computations.
Paper: A network perspective on metabolic inconsistency. Nikolaus Sonnenschein, et al. BMC Syst Biol. 2012;6:41-41. PMC3579709, F7
Pathway figure: 2-Oxoadipate production pathway starting from lysine and involving the unspecific contributor AATAi (see Tableand Supporting Additional file: Text S1 Table S2)
